Caption: M. burkeana leaf coding transcripts involved in the regulation of the caffeine metabolism, biosynthesis of streptomycin and ansamycin pathways. a M. burkeana leaf coding transcripts involved in the regulation of the caffeine metabolism. b M. burkeana leaf coding transcripts involved in the regulation of streptomycin biosynthesis pathway. c M. burkeana leaf coding transcripts involved in the regulation of ansamycin biosynthesis pathway. While caffeine metabolic pathway is specific to tea quality, the biosynthesis of streptomycin and ansamycin pathways are specific to therapeutic medicines. The enzymes encoded by the M. burkeana leaf transcripts are indicated by red enzyme numbers (EC-number) and all other enzymes are indicated by black. The chemical reactions catalyzed by the enzymes encoded by the M. burkeana leaf transcripts are indicated in black solid arrows and all other reactions and intermediates are indicated in black dashed/dotted arrows. End products are indicated in blue color and bold. 5-AA-6-FA-3-MU 5-acetylamino-6-formylamino-3-methyluracil
Paper: De novo transcriptome sequencing in Monsonia burkeana revealed putative genes for key metabolic pathways involved in tea quality and medicinal value. Adugna A. Woldesemayat, et al. 3 Biotech. 2016 Dec;6(2):250. PMC5116299, F6
Pathway figure: De novo transcriptome sequencing in Monsonia burkeana revealed putative genes for key metabolic pathways involved in tea quality and medicinal value
